brucine
organism not stated, Comparative Toxicogenomics Database, MeSH C083806

Interactions in context:
- brucine inhibits the reaction [CYP3A4 protein results in increased hydroxylation of Midazolam] (PMID 23707193)
- CYP3A4 protein results in increased metabolism of brucine (PMID 23707193)
- [Ketoconazole results in decreased activity of CYP3A4 protein] which results in decreased metabolism of brucine (PMID 23707193)

Effects on cell and tissue processes:
- brucine inhibits the reaction [Antimycin A results in increased cell death], in Kidney Tubules, Proximal (PMID 8015346)
